Text mining of the figure suggests these Homo sapiens genes: SRC, CDC42, RHO, EGFR

Caption: Model for C. jejuni-induced signaling leading to Cdc42 activation and bacterial invasion. C. jejuni adheres to host cells via the fibronectin-binding protein CadF, which acts as a bridge engaging the integrin-β1 receptor. Integrin occupancy and clustering in lipid rafts leads to recruitment and activation of the non-receptor tyrosine kinase FAK. Phosphorylation of FAK and Src triggers a cascade of signals resulting in the formation of protein complexes leading to activation of other signaling factors as indicated. Assembly of integrin-dependent signal complexes leads to phosphorylation and transactivation of PDGFR and EGFR, followed by stimulation of PI3-K and Vav2. Activated Vav2 then induces the activation of Cdc42. This signaling potentially causes localized actin and/or microtubule rearrangements at the site of C. jejuni entry, resulting in bacterial uptake. In addition to CadF, the C. jejuni flagellum also appears to play a role in the described signal cascades. If the flagellum participates by sole bacterial motility, by translocating bacterial effector proteins or targeting a host receptor directly is not yet clear and needs to be investigated in future studies.
Paper: The signaling pathway of Campylobacter jejuni-induced Cdc42 activation: Role of fibronectin, integrin beta1, tyrosine kinases and guanine exchange factor Vav2. Malgorzata Krause-Gruszczynska, et al. Cell Commun Signal. 2011;9:32-32. PMC3286397, F11
Pathway figure: Campylobacter jejuni-induced Cdc42 activation
